Slfn2 (MGI:MGI:1313258)
GO-CAM causal activity model. Organism: Mus musculus.

Annotated activities:
- Slfn2 acts causally upstream of or within negative regulation of cell population proliferation [direct assay: PMID 9846487]
- Slfn2 acts causally upstream of or within response to bacterium [expression pattern: PMID 23012479]